An enzyme class
Reactions measured:
- L-Alanine <-> D-Alanine
- L-Serine <-> D-Serine
- L-Alanine methyl ester <-> D-Alanine methyl ester

EC 5.1.1.1, alanine racemase (SABIO-RK enzyme)
Other names: alanine racemase; L-alanine racemase
Class: Isomerases > Racemases and epimerases > Acting on amino acids and derivatives